Organism: Cupriavidus metallidurans (strain ATCC 43123 / DSM 2839 / NBRC 102507 / CH34) (Ralstonia metallidurans)

Sub-pathway: L-seryl-tRNA(Sec) from L-serine and tRNA(Sec)
Step 1 of 1: Serine--tRNA ligase, gene serS (Rmet_0695), UniProt Q1LQJ5, EC 6.1.1.11
  tRNA(Ser) + L-serine + ATP = L-seryl-tRNA(Ser) + AMP + diphosphate + H(+) [RHEA:12292]
  tRNA(Sec) + L-serine + ATP = L-seryl-tRNA(Sec) + AMP + diphosphate + H(+) [RHEA:42580]
  Location: Cytoplasm
  Evidence for the pathway: by sequence model

Pathway: selenocysteinyl-tRNA(Sec) biosynthesis (aminoacyl-trna biosynthesis) in Cupriavidus metallidurans (strain ATCC 43123 / DSM 2839 / NBRC 102507 / CH34) (Ralstonia metallidurans).
